Metabolic Spectrum of Liver Failure in Type 2 Diabetes and Obesity: From NAFLD to NASH to HCC
Metabolic Spectrum of Liver Failure in Type 2 Diabetes and Obesity: From NAFLD to NASH to HCC. Hyunmi Kim, et al. Int J Mol Sci. 2021 May;22(9):4495. PMC8123490, F4

Current therapeutic targets for pharmacological treatment of NAFLD and NASH. There are no FDA-approved medications for patients with NAFLD/NASH so far. Currently, various pharmacological therapeutic candidates are being applied to the clinical trials. The illustration demonstrates the targeted pathway and phenotype for treatment of patients with NAFLD and NASH.

Automatic matches of the figure's words to Homo sapiens gene names (unchecked): TG, PPARA, TH, LOXL2, CCR2, CCR5
